Organism: Aspergillus versicolor

Member: Arginine-containing cyclodipeptide synthase avaA, gene avaA, UniProt P9WEJ7, EC 6.3.2.-
  L-tryptophyl-tRNA(Trp) + L-arginyl-tRNA(Arg) => cyclo(L-arginyl-L-tryptophyl) + tRNA(Trp) + tRNA(Arg) + H(+) [RHEA:80411] PMID:36702957
  Function: Arginine-containing cyclodipeptide synthase; part of the cluster that mediates the biosynthesis of a highly modified cyclo-arginine-tryptophan dipeptide (cRW) (PubMed:36702957). Within the pathway, avaA acts as the scaffold-generating enzyme and is responsible for formation of the cyclo-Arg-Trp diketopiperazine (cRW) from L-arginyl-tRNA(Arg) + L-tryptophanyl-tRNA(Trp) (PubMed:36702957). AvaB then acts as a multifunctional flavoenzyme that is responsible for generating the cyclo-Arg-formylkynurenine DKP, which can be deformylated by avaC. AvaB then catalyzes an additional N-oxidation followed by cyclization and dehydration. The next step is an N-acetylation of the guanidine group catalyzed by the arginine N-acetyltransferase AvaD. The role of the additional enzymes identified within the ava cluster still have to be determined (PubMed:36702957).
  Evidence for the pathway: experimental (PMID:36702957)
Member: Putative transcription factor avaE, gene avaE, UniProt P9WEK6
  Location: Nucleus
  Function: Putative transcription factor; part of the cluster that mediates the biosynthesis of a highly modified cyclo-arginine-tryptophan dipeptide (cRW).
  Evidence for the pathway: curator inference (PMID:36702957)
Member: Ava biosynthesis cluster protein G, gene avaG, UniProt P9WEK8
  Location: Membrane; Multi-pass membrane protein
  Function: Part of the cluster that mediates the biosynthesis of a highly modified cyclo-arginine-tryptophan dipeptide (cRW) (PubMed:36702957). The first step of the pathway is perfornmed by the arginine-containing cyclodipeptide synthase (RCPDS) avaA that acts as the scaffold-generating enzyme and is responsible for formation of the cyclo-Arg-Trp (cRW) diketopiperazine. AvaB then acts as a multifunctional flavoenzyme that is responsible for generating the cyclo-Arg-formylkynurenine DKP, which can be deformylated by avaC. AvaB then further catalyzes an additional N-oxidation followed by cyclization and dehydration. The next step is an N-acetylation of the guanidine group catalyzed by the arginine N-acetyltransferase avaD. The roles of the additional enzymes identified within the ava cluster still have to be determined (PubMed:36702957).
  Evidence for the pathway: curator inference (PMID:36702957)
Member: Cytochrome P450 monooxygenase avaH, gene avaH, UniProt P9WEK9, EC 1.-.-.-
  Cofactors: heme
  Location: Membrane; Single-pass membrane protein
  Function: Cytochrome P450 monooxygenase; part of the cluster that mediates the biosynthesis of a highly modified cyclo-arginine-tryptophan dipeptide (cRW) (PubMed:36702957). The first step of the pathway is perfornmed by the arginine-containing cyclodipeptide synthase (RCPDS) avaA that acts as the scaffold-generating enzyme and is responsible for formation of the cyclo-Arg-Trp (cRW) diketopiperazine. AvaB then acts as a multifunctional flavoenzyme that is responsible for generating the cyclo-Arg-formylkynurenine DKP, which can be deformylated by avaC. AvaB then further catalyzes an additional N-oxidation followed by cyclization and dehydration. The next step is an N-acetylation of the guanidine group catalyzed by the arginine N-acetyltransferase avaD. The roles of the additional enzymes identified within the ava cluster still have to be determined (PubMed:36702957).
  Evidence for the pathway: curator inference (PMID:36702957)
Member: Cytochrome P450 monooxygenase avaI, gene avaI, UniProt P9WEL0
  Cofactors: heme
  Function: Cytochrome P450 monooxygenase; part of the cluster that mediates the biosynthesis of a highly modified cyclo-arginine-tryptophan dipeptide (cRW) (PubMed:36702957). The first step of the pathway is perfornmed by the arginine-containing cyclodipeptide synthase (RCPDS) avaA that acts as the scaffold-generating enzyme and is responsible for formation of the cyclo-Arg-Trp (cRW) diketopiperazine. AvaB then acts as a multifunctional flavoenzyme that is responsible for generating the cyclo-Arg-formylkynurenine DKP, which can be deformylated by avaC. AvaB then further catalyzes an additional N-oxidation followed by cyclization and dehydration. The next step is an N-acetylation of the guanidine group catalyzed by the arginine N-acetyltransferase avaD. The roles of the additional enzymes identified within the ava cluster still have to be determined (PubMed:36702957).
  Evidence for the pathway: curator inference (PMID:36702957)
Member: MFS-type transporter avaJ, gene avaJ, UniProt P9WEL1
  Location: Membrane; Multi-pass membrane protein
  Function: MFS-type transporter; part of the cluster that mediates the biosynthesis of a highly modified cyclo-arginine-tryptophan dipeptide (cRW).
  Evidence for the pathway: curator inference (PMID:36702957)
Member: MFS-type transporter avaK, gene avaK, UniProt P9WEL2
  Location: Membrane; Multi-pass membrane protein
  Function: MFS-type transporter; part of the cluster that mediates the biosynthesis of a highly modified cyclo-arginine-tryptophan dipeptide (cRW).
  Evidence for the pathway: curator inference (PMID:36702957)
Member: Cytochrome P450 monooxygenase avaL, gene avaL, UniProt P9WEL3, EC 1.-.-.-
  Cofactors: heme
  Location: Membrane; Single-pass membrane protein
  Function: Cytochrome P450 monooxygenase; part of the cluster that mediates the biosynthesis of a highly modified cyclo-arginine-tryptophan dipeptide (cRW) (PubMed:36702957). The first step of the pathway is perfornmed by the arginine-containing cyclodipeptide synthase (RCPDS) avaA that acts as the scaffold-generating enzyme and is responsible for formation of the cyclo-Arg-Trp (cRW) diketopiperazine. AvaB then acts as a multifunctional flavoenzyme that is responsible for generating the cyclo-Arg-formylkynurenine DKP, which can be deformylated by avaC. AvaB then further catalyzes an additional N-oxidation followed by cyclization and dehydration. The next step is an N-acetylation of the guanidine group catalyzed by the arginine N-acetyltransferase avaD. The roles of the additional enzymes identified within the ava cluster still have to be determined (PubMed:36702957).
  Evidence for the pathway: curator inference (PMID:36702957)
Member: Ava biosynthesis cluster protein M, gene avaM, UniProt P9WEL4
  Function: Part of the cluster that mediates the biosynthesis of a highly modified cyclo-arginine-tryptophan dipeptide (cRW) (PubMed:36702957). The first step of the pathway is perfornmed by the arginine-containing cyclodipeptide synthase (RCPDS) avaA that acts as the scaffold-generating enzyme and is responsible for formation of the cyclo-Arg-Trp (cRW) diketopiperazine. AvaB then acts as a multifunctional flavoenzyme that is responsible for generating the cyclo-Arg-formylkynurenine DKP, which can be deformylated by avaC. AvaB then further catalyzes an additional N-oxidation followed by cyclization and dehydration. The next step is an N-acetylation of the guanidine group catalyzed by the arginine N-acetyltransferase avaD. The roles of the additional enzymes identified within the ava cluster still have to be determined (PubMed:36702957).
  Evidence for the pathway: curator inference (PMID:36702957)
Member: Cytochrome P450 monooxygenase-like protein avaN, gene avaN, UniProt P9WEL5
  Location: Membrane; Single-pass membrane protein
  Function: Cytochrome P450 monooxygenase-like protein; part of the cluster that mediates the biosynthesis of a highly modified cyclo-arginine-tryptophan dipeptide (cRW) (PubMed:36702957). The first step of the pathway is perfornmed by the arginine-containing cyclodipeptide synthase (RCPDS) avaA that acts as the scaffold-generating enzyme and is responsible for formation of the cyclo-Arg-Trp (cRW) diketopiperazine. AvaB then acts as a multifunctional flavoenzyme that is responsible for generating the cyclo-Arg-formylkynurenine DKP, which can be deformylated by avaC. AvaB then further catalyzes an additional N-oxidation followed by cyclization and dehydration. The next step is an N-acetylation of the guanidine group catalyzed by the arginine N-acetyltransferase avaD. The roles of the additional enzymes identified within the ava cluster still have to be determined (PubMed:36702957).
  Evidence for the pathway: curator inference (PMID:36702957)
Member: Ava biosynthesis cluster protein O, gene avaO, UniProt P9WEL6
  Function: Part of the cluster that mediates the biosynthesis of a highly modified cyclo-arginine-tryptophan dipeptide (cRW) (PubMed:36702957). The first step of the pathway is perfornmed by the arginine-containing cyclodipeptide synthase (RCPDS) avaA that acts as the scaffold-generating enzyme and is responsible for formation of the cyclo-Arg-Trp (cRW) diketopiperazine. AvaB then acts as a multifunctional flavoenzyme that is responsible for generating the cyclo-Arg-formylkynurenine DKP, which can be deformylated by avaC. AvaB then further catalyzes an additional N-oxidation followed by cyclization and dehydration. The next step is an N-acetylation of the guanidine group catalyzed by the arginine N-acetyltransferase avaD. The roles of the additional enzymes identified within the ava cluster still have to be determined (PubMed:36702957).
  Evidence for the pathway: curator inference (PMID:36702957)
Member: UDP-glucosyltransferase avaP, gene avaP, UniProt P9WEL7, EC 2.4.1.-
  Function: UDP-glucosyltransferase; part of the cluster that mediates the biosynthesis of a highly modified cyclo-arginine-tryptophan dipeptide (cRW) (PubMed:36702957). The first step of the pathway is perfornmed by the arginine-containing cyclodipeptide synthase (RCPDS) avaA that acts as the scaffold-generating enzyme and is responsible for formation of the cyclo-Arg-Trp (cRW) diketopiperazine. AvaB then acts as a multifunctional flavoenzyme that is responsible for generating the cyclo-Arg-formylkynurenine DKP, which can be deformylated by avaC. AvaB then further catalyzes an additional N-oxidation followed by cyclization and dehydration. The next step is an N-acetylation of the guanidine group catalyzed by the arginine N-acetyltransferase avaD. The roles of the additional enzymes identified within the ava cluster still have to be determined (PubMed:36702957).
  Evidence for the pathway: curator inference (PMID:36702957)

Pathway: Secondary metabolite biosynthesis in Aspergillus versicolor.
